A KEGG ortholog group

Modules
* ETEC pathogenicity signature, colonization factors (M00853)

Functional classification
* KEGG Orthology (KO) > Not Included in Pathway or Brite > Unclassified: signaling and cellular processes > Cell motility

This ortholog is CFA/I fimbrial subunit A.
KEGG ortholog K22850
Symbol: cfaA

References
* Jordi BJ et al. The complete nucleotide sequence of region 1 of the CFA/I fimbrial operon of human enterotoxigenic Escherichia coli. DNA Seq 2:257-63 (1992) PMID:1352712
